TRIP10 (thyroid hormone receptor interactor 10)
Homo sapiens, PhosphoSitePlus regulatory sites

Protein type: Adaptor/scaffold; Motility/polarity/chemotaxis; Nuclear receptor co-regulator
UniProt: Q15642-3

Modified sites with a known effect (2):
- T225 phosphorylation: DMDERRAtRLGAGYG | function: molecular association, regulation; intracellular localization | process: endocytosis, induced; carcinogenesis, induced; cell motility, induced; cytoskeletal reorganization | protein binding: CDC42 (induced) | PMID 31319138
- Y471 phosphorylation: ESQDTPIyTEFDEDF | function: intracellular localization | process: carcinogenesis, altered; cytoskeletal reorganization | note: alters TRIP10 invadopodia-suppressive activity | PMID 21525036
